# MalR1/MalR2/MalR3 regulon

Organism: Bifidobacterium dentium Bd1
Source: RegPrecise 3
Regulator type: Transcription factor
Size: 16 genes in 12 operons
Method: comparative genomics reconstruction; positions are relative to the first gene's start codon

Regulated operons:
Operon malR3
  Site: TTGACAACGTTCGCAG at -107 (score 4.9)
  malR3 (BDP_2192): Transcriptional regulator of maltose/maltodextrin utilization, LacI family
Operon malE1-malF1-malG1-pulA
  Sites: TTGCAAACGTTGGCAG at -175 (score 5.4); ATGTGAACGTATGCAG at -83 (score 4.2)
  malE1 (BDP_2199): Maltose/maltodextrin ABC transporter, substrate binding protein
  malF1 (BDP_2197): Maltose/maltodextrin ABC transporter, permease protein 1
  malG1 (BDP_2196): Maltose/maltodextrin ABC transporter, permease protein 2
  pulA (BDP_2195): Pullulanase (EC 3.2.1.41)
Operon pgi
  Site: TTGCATACGATTGCAT at -224 (score 5.1)
  pgi (BDP_0335): Glucose-6-phosphate isomerase (EC 5.3.1.9)
Operon malF-malG
  Site: TTACAAACGTTTGCAA at -278 (score 5.4)
  malF (BDP_2205): Maltose/maltodextrin ABC transporter, permease protein 1
  malG (BDP_2204): Maltose/maltodextrin ABC transporter, permease protein 2
Operon malE
  Sites: TCGCAAACGATTTCAT at -211 (score 4.6); TTGCTTACGTTTGCAA at -111 (score 5.3)
  malE (BDP_2207): Maltose/maltodextrin ABC transporter, substrate binding protein
Operon ppgK
  Site: ATGCAATCGTATTCAC at -114 (score 4.6)
  ppgK (BDP_1336): Polyphosphate glucokinase (EC 2.7.1.63)
Operon malQ1
  Site: TTGAATACGTTGTCAT at -68 (score 5)
  malQ1 (BDP_0418): 4-alpha-glucanotransferase (amylomaltase) (EC 2.4.1.25)
Operon glgP
  Sites: TTGCAAACGAATGCCA at -177 (score 4.6); TTGAGAACGTATGCAT at -109 (score 4.9)
  glgP (BDP_0029): Glycogen phosphorylase (EC 2.4.1.1)
Operon malR1
  Site: TTGCAAACGTTTGTAA at -72 (score 5.4)
  malR1 (BDP_2206): Transcriptional regulator of maltose/maltodextrin utilization, LacI family
Operon malQ
  Site: TTGAAAACGATAGCAT at -136 (score 4.8)
  malQ (BDP_2201): 4-alpha-glucanotransferase (amylomaltase) (EC 2.4.1.25)
Operon aapA
  Site: GTGCAAACGTATGCAC at -170 (score 4.9)
  aapA (BDP_1029): Alpha-amylase EC 3.2.1.1 / Pullulanase (EC 3.2.1.41)
Operon agl3
  Site: CTGCCAACGTTTGCAA at -79 (score 5.4)
  agl3 (BDP_2200): Alpha-glucosidase

Biological process: Maltose utilization; Maltodextrin utilization
Effector: Maltose
Regulator family: LacI
Regulator locus tag: BDP_2206, BDP_2192
Regulog: MalR1/MalR2/MalR3 - Bifidobacteriaceae
